Organism: Acinetobacter baumannii (strain SDF)

Member: S-adenosylmethionine:tRNA ribosyltransferase-isomerase, gene queA (ABSDF0521), UniProt B0VRB1, EC 2.4.99.17
  7-aminomethyl-7-carbaguanosine(34) in tRNA + S-adenosyl-L-methionine = epoxyqueuosine(34) in tRNA + adenine + L-methionine + 2 H(+) [RHEA:32155]
  Location: Cytoplasm
  Function: Transfers and isomerizes the ribose moiety from AdoMet to the 7-aminomethyl group of 7-deazaguanine (preQ1-tRNA) to give epoxyqueuosine (oQ-tRNA).
  Evidence for the pathway: by sequence model
Member: NADPH-dependent 7-cyano-7-deazaguanine reductase, gene queF (ABSDF1213), UniProt B0VUX1, EC 1.7.1.13
  7-aminomethyl-7-carbaguanine + 2 NADP(+) = 7-cyano-7-carbaguanine + 2 NADPH + 3 H(+) [RHEA:13409]
  Location: Cytoplasm
  Evidence for the pathway: by sequence model
Member: Queuine tRNA-ribosyltransferase, gene tgt (ABSDF0518), UniProt B0VRA8, EC 2.4.2.29
  7-aminomethyl-7-carbaguanine + guanosine(34) in tRNA = 7-aminomethyl-7-carbaguanosine(34) in tRNA + guanine [RHEA:24104]
  Cofactors: Zn(2+)
  Function: Catalyzes the base-exchange of a guanine (G) residue with the queuine precursor 7-aminomethyl-7-deazaguanine (PreQ1) at position 34 (anticodon wobble position) in tRNAs with GU(N) anticodons (tRNA-Asp, -Asn, -His and -Tyr). Catalysis occurs through a double-displacement mechanism. The nucleophile active site attacks the C1' of nucleotide 34 to detach the guanine base from the RNA, forming a covalent enzyme-RNA intermediate. The proton acceptor active site deprotonates the incoming PreQ1, allowing a nucleophilic attack on the C1' of the ribose to form the product. After dissociation, two additional enzymatic reactions on the tRNA convert PreQ1 to queuine (Q), resulting in the hypermodified nucleoside queuosine (7-(((4,5-cis-dihydroxy-2-cyclopenten-1-yl)amino)methyl)-7-deazaguanosine).
  Evidence for the pathway: by sequence model

Pathway: tRNA-queuosine biosynthesis (trna modification) in Acinetobacter baumannii (strain SDF).
